Regulon: CDC73 regulon
Species: Saccharomyces cerevisiae S288c
Database: YEASTRACT+
Systematic name: YLR418C
Product: Cdc73p
Targets: 794 genes: 0 with DNA binding evidence, 794 with expression evidence, 0 with both
Sign: positive means that the factor raises the gene's expression

Microarray analysis - WT vs TF Deletion (indirect evidence; Reimand 2010, PMID 20385592). Strain BY4741; S288C; R1158. Condition: Standard YPD conditions Dataset ewxtracted from The Longhorn Array Database (LAD). Transcription factor gene deletion. Genes positively regulated (576):
PAU8, TEF2, ADH5, ARA1, PEX32, EHT1, YBR178W, GDT1, YBR197C, KTR3, ERV15, YBR220C, VVS1, ARO4, TSC10, CHK1, YBR292C, VBA2, PAU24, COS2, HMLALPHA1, YCL065W, CHA1, KAR4, KTA1,
POF1, GID7, FUS1, LEU2, SGF29, ILV6, PGK1, YCR013C, PMP1, ELO2, MATALPHA1, IMG1, YIH1, YCR090C, YCR102C, PAU3, MPH2, YDL241W, GCS1, TIM22, NOP6, YDL211C, TRM8, GGC1, MRX19,
INH1, PCL9, VCX1, RRP42, PSA1, MRX9, YDL023C, ERP3, RPL4B, HEM13, TMS1, TMA64, VBA4, SWF1, YDR133C, CCW22, CTH1, HMO1, NVJ3, UPS3, YDR222W, RTN1, LYS4, SWM1, EXG2,
YDR274C, TLD1, PHM6, DPP1, GIC2, GPI8, MRX8, KEI1, DXO1, ATO3, STE14, GUK1, IZH1, SAM2, FPR2, CAB1, YDR541C, PAU10, YEL068C, PCM1, UTR4, BUD16, YEA4, YER010C, TIR1,
PRO3, MIG3, GPP2, YER076C, GET2, GLE2, OXA1, MYG1, YRF1-2, YFL068W, YFL067W, YFL064C, YFL063W, COS4, TUB2, FRS2, PAU5, SAD1, YFR006W, YFR018C, HIS2, RPL2A, DUG1, BNA6, FZF1,
NIF3, YGL204C, YGL199C, YIP4, SUT1, YGL159W, ARI1, MRF1, MF(ALPHA)2, RPL7A, MST27, YGL039W, KAP122, ERG4, ERG26, EFM5, PEX31, MTL1, CAX4, ORM1, RME1, SCM4, PIL1, TPC1, PPT1,
YIP1, YGR176W, ATF2, TDH3, YCH1, YGR210C, RPS0A, YHB1, MIC26, LSC2, ENO1, COQ6, YGR259C, TNA1, SCW4, BGL2, PAU12, COS6, YHL050C, YHL049C, COS8, DFP4, RPL8A, SNF6, YLF2,
PRS3, GPA1, YHR022C, THR1, VMA16, DDE1, FSH1, COX6, HTD2, PPE1, YHR078W, GEP4, DMA1, EPT1, FUR1, NSG1, DSE2, ENO2, GPI16, RPS4B, CRG1, PHO12, YHR219W, PAU14, YIL175W,
YIL174W, SUC2, PAN6, FLX1, SIM1, QDR2, QDR1, PRM5, POR2, AIM19, YIL086C, GPP1, DFG10, CBR1, YKE4, RPL2B, IRC24, YIR043C, YIR044C, YJL225C, PAU1, ELO1, YJL193W, CIS3, SFH5,
RPE1, PHS1, APS3, SAG1, TDH2, YJR015W, MDE1, BNA1, KCH1, TDA4, YJR124C, EFM3, HOM6, RPS4A, YJR146W, HMS2, BAT2, YJR149W, YJR157W, HXT16, YKL223W, SDS22, HYM1, LOT5, STE3,
YKL177W, PIR1, PIR3, RMA1, YKL131W, PGM1, KTI12, AAT1, CWP2, CWP1, YKL069W, YKL033W-A, TCD2, GPX1, SWD2, LAC1, AUR1, OSH6, YKR012C, PRY2, UTH1, SIS2, AIM29, TVP38, PTR2,
PAU18, SPO75, POM34, MLH2, YLR036C, PAU23, AFB1, YLR041W, NFG1, SPT8, REX2, RFU1, ALT1, ICT1, ERG27, YLR101C, CCW12, TML25, ZRT2, RKM5, STM1, ASP3-1, ASP3-2, ASP3-3, ASP3-4,
DPH5, SAM1, PNP1, TUB4, CRR1, BNA5, YLR232W, ARV1, SEC22, NNT1, CTS1, EXG1, YLR302C, MET17, NKP2, EST2, SFH1, NMA1, MID2, YLR339C, RPP0, NIT3, ILV5, GRX8, ELO3,
YLR374C, STP3, CSR1, CCW14, CST9, INA1, VPS36, CDC73, CNA1, DIF1, CAR2, SST2, RIF2, GAB1, PAU4, YLR462W, YRF1-4, YRF1-5, YML133C, COS3, PHO84, ATR1, DAT1, RPM2, SMA2,
NTE1, CMP2, SUR7, GAL80, AMD1, APT1, UNG1, OST6, YML018C, SEC59, ARA2, AAC1, MOT3, SEC14, VBA1, YMR099C, ASC1, PKR1, STO1, DPI35, REC114, GAT2, LDO45, LDO16, YMR155W,
TPP1, ALD3, ALD2, ERG2, YMR206W, ERG12, ERG8, FMP42, FUS2, TRI1, ROY1, SCS7, GPI12, GSR1, YMR304C-A, SCW10, GAS1, PSE1, ELP6, ERR3, YNL337W, COS1, SNO2, SNZ2, THI12,
PFA3, KRE1, YNL303W, TOS6, WSC2, PRM1, PDR17, TEX1, VPS75, NAR1, MRX7, MER1, YNL195C, YNL190W, PSD1, FMP41, ALF1, AAH1, YNL109W, YNL108C, EOS1, NIS1, YNL058C, YNL057W, POR1,
MSG5, LAP2, BCL1, PYP1, RPC34, SMM1, TIM23, RCF2, BUD17, SOL1, COQ2, YNR042W, AGA1, TRM112, YNR061C, HXT17, AIF1, COS10, PAU6, BDS1, PAU20, CSS3, YGK3, TRM13, SMF1,
MDY2, YOL107W, WSC3, ITR2, IZH4, WRS1, ADH1, THI20, SPE2, NGL1, LAG2, CSI2, PFA4, IZH2, ALG6, SLG1, TIR4, TIR2, AUS1, YOR012W, YOR013W, RPL3, MSA1, ALG8, NRT1,
LPX1, ECM3, STE4, MCP1, WTM2, DFR1, HES1, MET7, ENV9, SRL1, YOR248W, GCD1, HEM4, FSH3, HUA2, MCH5, DGK1, COT1, FAA1, PMT3, PYK2, MEK1, FEX1, PAU21, YRF1-7,
ERR2, FEX2, SAM4, FUM1, CLN2, YAH1, YPL251W, YPL247C, YPL245W, HUT1, THI6, RKM1, RPL7B, YPL197C, POS5, MF(ALPHA)1, SVS1, MKK2, UME1, RPL5, PEX25, INA17, EEB1, SSU1, GPI2,
BTS1, HTC1, DIG1, CAM1, ELC1, MRX11, ERG10, HST2, CIT3, YPR003C, CMR3, YPR027C, SMK1, YMC1, YPR059C, UBA3, SPE3, YPR071W, MDM36, TIF3, SMX3, BDH1, POP5, FUN26, KTD1,
PRM9, MST28, YAR064W, PHO11, YAR075W, YBL113C, YBL112C, SFT2, BNA4, YBL044W, HEK2, POP8, FUS3, RPL4A, TIP1, TEC1, MIS1, TDH1, GYP6, YBR219C, CSH1, YGR109W-A, AAP1, YAL069W, YIL082W,
YLL044W

Microarray analysis - WT vs TF Deletion (indirect evidence; Reimand 2010, PMID 20385592). Strain BY4741; S288C; R1158. Condition: Standard YPD conditions Dataset ewxtracted from The Longhorn Array Database (LAD). Transcription factor gene deletion. Genes negatively regulated (218):
ALG1, FTH1, YBR226C, MCX1, SWC5, MRC1, FYV5, PEX34, SPB1, GRX1, HIS4, AGP1, BUD3, YCR018C-A, ATG15, PTC6, CDC13, CDC48, NSE4, NDE2, AHK1, SLX5, VPS54, SEC1, MSS116,
REF2, YDR199W, RAD9, MFB1, YDR249C, RMD5, AKR1, CCC2, YDR271C, YDR290W, PFU1, RAD34, FRQ1, BCS1, RGA2, PPN1, HEH2, YDR467C, SIT1, TMA20, PRE1, YAT2, MXR1, ARG56, SER3,
UTP7, LAM5, STE2, BUD27, GAT1, MPT5, COQ8, RIM8, OCH1, HOP2, TRP5, ALK1, LEU1, SWC4, TFG2, UGA1, YGR122C-A, PHB1, CHO2, PSD2, TFG1, FYV8, PMT6, TRX2, RSM27,
PHO81, TAF1, PXR1, DUR3, ARG4, RPS27B, CUP1-1, CPR2, KSP1, YHR112C, RPC10, LIN1, YHR173C, ERG9, BAT1, YHR210C, CSS1, TPM2, SDS3, BAR1, MPH1, DJP1, MSL1, VLD1, TOH1,
ROQ1, URA2, MEF2, BBC1, MPS3, SSC1, PXP2, URA1, OAC1, SBA1, CSE4, SPC42, GAP1, PRP16, YLL053C, UBI4, RIX7, COX17, SFI1, DNM1, SNF7, STU2, FCF2, MEF1, SMC4,
REX3, CFT2, TIS11, GID11, PCD1, VTA1, IFH1, YLR225C, IRC20, RCK2, SSP120, HSP60, LCB5, ACO1, NAM2, SMC6, VIP1, URA4, FMP27, COX14, PPZ1, SPT5, IOC4, YMR057C, YMR090W,
ADE17, ECM16, DDR48, YMR173W-A, YME2, GLC8, MRPS18, LAP3, YGP1, MEP2, SRV2, DCP2, NST1, SAL1, PRP2, DSE4, YNR068C, BSC5, HPF1, NOP8, MDH2, HAL9, ARG1, YOL036W, IFM1,
HSP10, LPL1, CMR2, TOA1, SLK19, HER1, RDL1, SNF2, YOR302W, CPA1, SLY41, SNU66, UBC11, GDH1, FIT2, FIT3, YOR389W, PAU22, YPL278C, IQG1, CHP1, NIP100, OYE3, AIM44, PEP4,
DPC25, MSD1, YPR012W, GLN1, SEC8, MEP3, GDH3, LDS1, SWC3, YAR068W, YBL062W, FUI1, FLR1, YBR012C, ATP3, QDR3, ARG3, YCL022C
